Regulog: NiaR - Clostridia-2
Species: Clostridia-2
Database: RegPrecise 3
Biological process: NAD biosynthesis
Effector: Niacin
Regulator family: NiaR
Regulator type: Transcription factor
Regulation mode: repressor
Genomes: Clostridium difficile 630 (4 genes); Clostridium bartlettii DSM 16795 (5 genes)
Most common sites: TTTTAGTGAAATAACATTTGTC, AACATTTGTCTTGTCAGCTGAA, TACAGGTGTATATACACTAGTA, TTTAAAAGTATTTACACGTGTA, TACACGTGTATTTACACTTGTA, TTTAAATGTAAATTTACATGTA

Regulated gene orthologs, most conserved first:
- niaY (Predicted nicotinate-regulated transporter NiaY): 2 of 2 genomes (CD2256, CLOBAR_02625)
- nadA (Quinolinate synthetase (EC 4.1.99.-)): 2 of 2 genomes (CD2372, CLOBAR_00531)
- nadB (L-aspartate oxidase (EC 1.4.3.16)): 2 of 2 genomes (CD2371, CLOBAR_00532)
- nadC (Quinolinate phosphoribosyltransferase [decarboxylating] (EC 2.4.2.19)): 2 of 2 genomes (CD2370, CLOBAR_00533)
- niaR (NAD biosynthesis transcription regulator, HTH_11 family): 1 of 2 genomes (CLOBAR_00530)
